Pathway figure: New Insights into Rho signaling from plant ROP/Rac GTPases
Paper: New Insights into Rho signaling from plant ROP/Rac GTPases. Christian Craddock, et al. Trends Cell Biol. ;22(9):492-501. PMC3432703, F2a
Possible Homo sapiens genes, matched automatically to the figure's text: AKT1S1, RIC1, SNAP25

Caption: 2 AThe control of interdigitating growth in PCs.In Arabidopsis leaf PCs, interdigitating growth is controlled by a ROP GTPase signaling network with two pathways with opposing actions on localized cell expansion: the ROP2-RIC4 pathway promotes lobe outgrowth via a fine cortical MF network, while the ROP6-RIC1 pathway suppresses outgrowth via well-organized cortical MTs.During the initiation of lobes and indentations, these two pathways are locally activated and spatially separated. Counter signaling establishes borders that separate outgrowth-promoting from outgrowth-suppressing domains of the cell cortex.2 BA model indicating how RAC GAP and active Rho may restrict cell protrusion to the front in leukocytes.High Rho activity at the rear and sides causes the activation of Rac GAP with a subsequent depression of Rac in this region.
